A compound

## Properties
- Formula: C11H12O5
- Exact mass: 224.0685
- Mol weight: 224.21

## Reactions
- 2-Benzylmalic acid <=> this compound (R10501, EC 4.2.1.-)
- this compound + NAD+ <=> 2-Oxo-4-phenylbutyric acid + CO2 + NADH + H+ (R10502, EC 1.1.1.-)

## Pathways
- Phenylalanine, tyrosine and tryptophan biosynthesis (map00400)
- Metabolic pathways (map01100)
- 2-Oxocarboxylic acid metabolism (map01210)

Name of this compound: 3-Benzylmalic acid
KEGG compound C20654
Also called: 3-Benzylmalate

## Cross-references
- PubChem: 172232377
- ChEBI: 179102
